diethylglyoxime
Homo sapiens, Comparative Toxicogenomics Database, MeSH C015134

Interactions in context:
- [NADP co-treated with DHRS2 protein] affects the metabolism of diethylglyoxime (PMID 16685466)
